Reaction: N-gamma-Acetyl-N-2-Formyl-5-Methoxykynurenamine (MNXM730865) [side 1] = N-gamma-Acetyl-N-2-Formyl-5-Methoxykynurenamine (MNXM730865) [side 2]
Mass and charge balanced. Transport between compartments.
Compounds:
- N-gamma-Acetyl-N-2-Formyl-5-Methoxykynurenamine (MNXM730865; chebi:194285), C13H16N2O4, charge 0, SMILES COC1=CC(C(=O)CCNC(C)=O)=C(NC=O)C=C1

The same reaction in each source database:
- BiGG: Formyl-N-acetyl-5-methoxykynurenamine [model boundary] = Formyl-N-acetyl-5-methoxykynurenamine [extracellular]
- BiGG: Formyl-N-acetyl-5-methoxykynurenamine [extracellular] = Formyl-N-acetyl-5-methoxykynurenamine [cytosol]
- VMH: Formyl-N-acetyl-5-methoxykynurenamine [cytosol] => Formyl-N-acetyl-5-methoxykynurenamine [extracellular]

Names: Exchange of Formyl-N-Acetyl-5-Methoxykynurenamine; Formyl-N-Acetyl-5-Methoxykynurenamine Diffusion, Cytosol

Source identifiers: BiGG EX_fna5moxam_e, BiGG FNA5MOXAMte, VMH FNA5MOXAMte
MetaNetX MNXR156755
